Reaction: UDP + H(+) + luteolin 7-O-[(beta-D-glucuronosyl)-(1->2)-(beta-D-glucuronide)] 4'-O-beta-D-glucuronide = UDP-alpha-D-glucuronate + luteolin 7-O-[(beta-D-glucuronosyl)-(1->2)-(beta-D-glucuronide)]
Mass and charge balanced.
Compounds:
- UDP (MNXM1102128; chebi:58223), C9H11N2O12P2, charge -3, SMILES O=C1C=CN([C@@H]2O[C@H](COP(=O)([O-])OP(=O)([O-])[O-])[C@@H](O)[C@H]2O)C(=O)N1
- H(+) (MNXM1; mnx:PROTON), H, charge 1, SMILES [H+]
- luteolin 7-O-[(beta-D-glucuronosyl)-(1->2)-(beta-D-glucuronide)] 4'-O-beta-D-glucuronide (MNXM3650; chebi:77825), C33H30O24, charge -4, SMILES O=C1C=C(C2=CC(O)=C(O[C@@H]3O[C@H](C(=O)[O-])[C@@H](O)[C@H](O)[C@H]3O)C=C2)OC2=C1C([O-])=CC(O[C@@H]1O[C@H](C(=O)[O-])[C@@H](O)[C@H](O)[C@H]1O[C@@H]1O[C@H](C(=O)[O-])[C@@H](O)[C@H](O)[C@H]1O)=C2
- UDP-alpha-D-glucuronate (MNXM1104890; chebi:58052), C15H19N2O18P2, charge -3, SMILES O=C1C=CN([C@@H]2O[C@H](COP(=O)([O-])OP(=O)([O-])O[C@H]3O[C@H](C(=O)[O-])[C@@H](O)[C@H](O)[C@H]3O)[C@@H](O)[C@H]2O)C(=O)N1
- luteolin 7-O-[(beta-D-glucuronosyl)-(1->2)-(beta-D-glucuronide)] (MNXM2129; chebi:77989), C27H23O18, charge -3, SMILES O=C1C=C(C2=CC(O)=C(O)C=C2)OC2=C1C([O-])=CC(O[C@@H]1O[C@H](C(=O)[O-])[C@@H](O)[C@H](O)[C@H]1O[C@@H]1O[C@H](C(=O)[O-])[C@@H](O)[C@H](O)[C@H]1O)=C2

The same reaction in each source database:
- KEGG: Luteolin 7-O-[beta-D-glucuronosyl-(1->2)-beta-D-glucuronide] + UDP-glucuronate <=> Luteolin 7-O-[beta-D-glucuronosyl-(1->2)-beta-D-glucuronide]-4'-O-beta-D-glucuronide + UDP
- MetaCyc: UDP-alpha-D-glucuronate + luteolin 7-O-beta-D-diglucuronide => H+ + UDP + luteolin 7-O-[beta-D-glucosyluronate-(1,2)-beta-D-glucosiduronate]-4'-O-beta-D-glucosiduronate
- Rhea: luteolin 7-O-[(beta-D-glucuronosyl)-(1->2)-(beta-D-glucuronide)] + UDP-alpha-D-glucuronate = luteolin 7-O-[(beta-D-glucuronosyl)-(1->2)-(beta-D-glucuronide)] 4'-O-beta-D-glucuronide + UDP + H(+)
- ModelSEED: UDPglucuronate + Luteolin 7-O-beta-D-diglucuronide = UDP + Luteolin 7-O-[beta-D-glucuronosyl-(1->2)-beta-D-glucuronide]-4'-O-beta-D- glucuronide

Names: UDP-glucuronate:luteolin-7-O-beta-D-diglucuronide 4'-O-glucuronosyltransferase; 4'-O-glucuronosyltransferase; LDT; R06828; UDP-glucuronate:luteolin 7-O-diglucuronide-glucuronosyltransferase; UDP-glucuronate:luteolin-7-O-beta-D-diglucuronide; UDPglucuronate:luteolin 7-O-diglucuronide-4'-O-glucuronosyl-transferase; luteolin-7-O-diglucuronide 4'-O-glucuronosyltransferase; uridine diphosphoglucuronate-luteolin 7-O-diglucuronide glucuronosyltransferase
EC numbers: 2.4.1.191 (luteolin-7-O-diglucuronide 4'-O-glucuronosyltransferase)
Source identifiers: KEGG R06828, MetaCyc 2.4.1.191-RXN, Rhea 22116, ModelSEED rxn04643
MetaNetX MNXR110573
